rpl5a (ZFIN:ZDB-GENE-030131-5161)
Organism: Danio rerio
Type: Gene Ontology causal activity model

Annotated activities:
- rpl5a acts causally upstream of or within chordate embryonic development [mutant phenotype: PMID 17183665]